Tryptophan degradation in an organism that the file does not name
Subsystem of OptFlux repository model iMA871, a genome-scale metabolic model of an organism that the file does not name. It holds 5 reactions and 6 genes.

- Oxygen_O2 + L-Tryptophan_C11H12N2O2 → L-Formylkynurenine_C11H12N2O4 in the cytoplasm. Indoleamine 2,3-dioxygenases, Tryptophan 2,3-dioxygenase (EC 1.13.11.11), encoded by g45277.
- H2O_H2O + L-Formylkynurenine_C11H12N2O4 → Formate_CH2O2 + L-Kynurenine_C10H12N2O3 in the cytoplasm. Kynurenine formamidase (formamidase) (EC 3.5.1.49), encoded by g180458.
- H2O_H2O + L-Kynurenine_C10H12N2O3 → Anthranilate_C7H7NO2 + L-Alanine_C3H7NO2 in the cytoplasm. Kynureninase (EC 3.7.1.3), encoded by g45278 or g210508.
- Oxygen_O2 + Anthranilate_C7H7NO2 + NADPH_C21H30N7O17P3 ⇌ NH3_H3N + 2,3-dihydroxybenzoate_C7H6O4 + NADP(+)_C21H28N7O17P3 in the cytoplasm. anthranilate 3-monooxygenase (deaminating) (EC 1.14.13.35), no gene assigned.
- 2,3-dihydroxybenzoate_C7H6O4 → Catechol_C6H6O2 + CO2_CO2 in the cytoplasm. 2,3-Dihydroxybenzoate carboxylyase (dhbD) (EC 4.1.1.46), encoded by g209864 or g36964.